MNXR190880: DASYN HP

Reaction: CTP + Phosphatidic acid Hp specific = diphosphate + CDP-Diacylglycerol Hp specific
Not balanced or not checked.
EC numbers: 2.7.7.41 (phosphatidate cytidylyltransferase)

The same reaction in each source database:
- BiGG DASYN_HP (DASYN HP): Diphosphate + CDP-Diacylglycerol Hp specific = CTP C9H12N3O14P3 + H+ + Phosphatidic acid Hp specific
- ModelSEED rxn10992 (DASYN_HP; CDP-DiacylglycerolsynthetaseHpspecific): CTP + H+ + PhosphatidicacidHpspecific = PPi + CDP-DiacylglycerolHpspecific
